MNXR144535: Bilirubin beta-diglucuronide glucuronosohydrolase

Reaction: bilirubin IXalpha bis-beta-D-glucuronoside (MNXM1104084) + 2 H2O (WATER) = 2 D-glucuronate (MNXM1105765) + D-Urobilinogen (MNXM3249)
Not balanced or not checked.
EC numbers: 3.2.1.31 (beta-glucuronidase)

The same reaction in each source database:
- ModelSEED rxn03387 (Bilirubin beta-diglucuronide glucuronosohydrolase): 2 H2O + 4 H+ + Bilirubin-bisglucuronoside = 2 Glucuronate + D-Urobilinogen
